Pathway figure: Plentiful PtdIns5P from scanty PtdIns(3,5)P2 or from ample PtdIns? PIKfyve-dependent models: Evidence and speculation
Paper: Plentiful PtdIns5P from scanty PtdIns(3,5)P2 or from ample PtdIns? PIKfyve-dependent models: Evidence and speculation. Assia Shisheva, et al. Bioessays. ;37(3):267-277. PMC4636131, F1a
Candidate Homo sapiens genes, from OCR of the figure and alias matching: PIK3C3, MTM1, PIKFYVE

Caption: A: The seven PIs and their relative abundance in resting mammalian cells. The approximate relative abundance is derived from our work [, ] and that of others [,] in various resting mammalian cells. Indicated are experimentally confirmed cellular pathways involved in PI production (solid arrows). In vitro established conversions are indicated by dashed arrows. Only the enzymes relevant for this discussion are denoted. B: The two pathways for PIKfyve-catalyzed synthesis of constitutive PtdIns5P in resting mammalian cells. The direct pathway (1), for which evidence is detailed in this paper, consumes one mol ATP and uses PtdIns substrate that is in huge excess. The indirect pathway (2), proposed by the authors [, ], consumes 2 PIKfymol ATP and incorporates a third reaction of 3-dephosphorylation of the PtdIns(3,5)P2 substrate that in quiescent cells constitutes ~1/10 of the product PtdIns5P. The enzyme(s) involved in the 3-dephosphorylation reaction of PtdIns(3,5)P2 is(are) still unidentified.
